Data on one enzyme class from the literature (BRENDA)
Reaction: 5a,11a-dehydrotetracycline + NADPH + H+ + O2 = 5a,11a-dehydrooxytetracycline + NADP+ + H2O

Substrates and products:
- 5a,11a-dehydrotetracycline + NADPH + H+ + O2 -> 5a,11a-dehydrooxytetracycline + NADP+ + H2O; Streptomyces rimosus subsp. rimosus, Streptomyces rimosus subsp. rimosus ATCC 10970 [Wang 2013]
- anhydrotetracycline + NADPH + H+ + O2 -> 5a,11a-dehydrotetracycline + NADP+ + H2O; Streptomyces rimosus subsp. rimosus, Streptomyces rimosus subsp. rimosus DSM 40260 [Herbst 2021]

Cofactors:
- NADPH; Streptomyces rimosus [Binnie 1989]

Function:
- physiological function (OxyS catalyzes two sequential hydroxylations at C6 and C5 positions of anhydrotetracycline with opposite stereochemistry. OxyS and reductase OxyR are sufficient to produce the mature tetracycline scaffold, i.e. the complete conversion of anhydrotetracycline to oxytetracycline and tetracycline. OxyS catalyzes the stereospecific hydroxylation of anhydrotetracycline at C-6 (reaction of EC 1.14.13.38). If the released product is captured by EC 1.3.98.4, 5a,11a-dehydrotetracycline dehydrogenase (OxyR), it is reduced to tetracycline. However, if the released product is recaptured by OxyS, it performs an additional hydroxylation at C-5, producing 5a,11a-dehydrooxytetracycline, which, following the action of OxyR, becomes oxytetracycline); Streptomyces rimosus subsp. rimosus [Wang 2013]
- physiological function (heterologous expression in Streptomyces lividans grown on solid or in liquid medium enables the production of oxytetracycline); Streptomyces rimosus [Binnie 1989]
- physiological function (when grown in media containing antimetabolites of compounds involved in biological ethylation reactions, Streptomyces aureofaciens produces a group of N-demethylanhydrotetracyclones. Sulfadiazine, L- and D-ethionine and a variety of methionine and homocysteine analogs cause the accumulation of precursors); Kitasatospora aureofaciens, Streptomyces rimosus [Miller 1964]

Subunits:
- dimer (2 * 57500, SDS-PAGE); Kitasatospora aureofaciens [Vancurova 1988]

Molecular weight:
- 115000 Da (gel filtration); Kitasatospora aureofaciens [Vancurova 1988]
- 57500 Da (2 * 57500, SDS-PAGE); Kitasatospora aureofaciens [Vancurova 1988]

Crystal structure:
- structure of OxyS in complex with oxidized flavin to 2.6 A resolution. The monomeric OxyS is comprised of three structural domains, including the FAD-binding domain (residues 1-175 and 271-389), the middle domain (residues 176-270), and the C-terminal thioredoxin-like domain (residues 390?503). The tetracycline substrate is anchored in a narrow hydrophobic cleft at the interface between the FAD-binding and the middle domains; Streptomyces rimosus subsp. rimosus [Wang 2013]

Cloning:
- expression in Streptomyces lividans and Escherichia coli; Streptomyces rimosus subsp. rimosus [Wang 2013]

Purification:
- 60fold purification in a 40% yield, using a combination of hydrophobic chromatography and ion-exchange HPLC; Kitasatospora aureofaciens [Vancurova 1988]

Application:
- synthesis (biosynthesis of tetracycline from anhydrotetracycline in Saccharomyces cerevisiae heterologously expressing the anhydrotetracycline hydroxylase OxyS, the dehydrotetracycline reductase CtcM, and the F420 reductase FNO from three bacterial hosts. This biosynthesis of tetracycline is enabled by OxyS performing just one hydroxylation step in S. cerevisiae); Streptomyces rimosus subsp. rimosus [Herbst 2021]

Enzyme: EC 1.14.13.234: 5a,11a-dehydrotetracycline 5-monooxygenase.
Class: Oxidoreductases > Acting on paired donors, with incorporation or reduction of molecular oxygen > With NADH or NADPH as one donor, and incorporation of one atom of oxygen into the other donor
Synonyms: 12-dehydrotetracycline 5-monooxygenase, anhydrotetracycline oxygenase, OtcC, oxyS
KEGG pathways: Biosynthesis of secondary metabolites; Biosynthesis of type II polyketide products
MetaCyc pathways: tetracycline and oxytetracycline biosynthesis
Protein:
- Kitasatospora aureofaciens, Kitasatospora aureofaciens BC-41, Streptomyces rimosus [Vancurova 1988, Miller 1964]
- otcC (Q55001) (bifunctional enzyme, catalyzes the stereospecific hydroxylation of anhydrotetracycline at C-6 (EC 1.14.13.38) and performs an additional hydroxylation at C-5, producing 5a,11a-dehydrooxytetracycline, reaction of EC 1.14.13.234); Streptomyces rimosus [Binnie 1989]
- oxyS (L8EUQ6) (bifunctional enzyme, catalyzes the stereospecific hydroxylation of anhydrotetracycline at C-6 (EC 1.14.13.38) and performs an additional hydroxylation at C-5, producing 5a,11a-dehydrooxytetracycline, reaction of EC 1.14.13.234); Streptomyces rimosus subsp. rimosus, Streptomyces rimosus subsp. rimosus ATCC 10970 [Wang 2013]
- oxyS (L8EUQ6) (cf. EC 1.14.13.38); Streptomyces rimosus subsp. rimosus, Streptomyces rimosus subsp. rimosus DSM 40260 [Herbst 2021]
Names used:
- anhydrotetracycline oxygenase; Streptomyces rimosus [Binnie 1989]
- OtcC; Streptomyces rimosus [Binnie 1989]
- oxyS; Streptomyces rimosus subsp. rimosus [Wang 2013]

References:
[Vancurova 1988] Vancurova, I.; Volc, J.; Flieger, M.; Neuzil, J.; Novotna, J.; Vlach, J.; Behal, V. Isolation of pure anhydrotetracycline oxygenase from Streptomyces aureofaciens (1988), Biochem. J., 253, 263-267.
[Miller 1964] Miller, P.; Saturnelli, A.; Martin, J.; Mitscher, L.; Bohonos, N. A new family of tetracycline precursors: N-demethylanhydrotetracyclines (1964), Biochem. Biophys. Res. Commun., 16, 285-291.
[Wang 2013] Wang, P.; Bashiri, G.; Gao, X.; Sawaya, M.R.; Tang, Y. Uncovering the enzymes that catalyze the final steps in oxytetracycline biosynthesis (2013), J. Am. Chem. Soc., 135, 7138-7141.
[Binnie 1989] Binnie, C.; Warren, M.; Butler, M. Cloning and heterologous expression in Streptomyces lividans of Streptomyces rimosus genes involved in oxytetracycline biosynthesis (1989), J. Bacteriol., 171, 887-895.
[Herbst 2021] Herbst, E.; Lee, A.; Tang, Y.; Snyder, S.; Cornish, V. Heterologous catalysis of the final steps of tetracycline biosynthesis by Saccharomyces cerevisiae (2021), ACS Chem. Biol., 16, 1425-1434 .